Kinetic measurements of one enzymatic reaction
Pseudomonas putida: creatininase (EC 3.5.2.10).
  - forward direction; rate law Michaelis-Menten; pH 7, 37 °C; Vmax 0.0065 mol s^-1 g^-1, Km(Creatinine) 0.026 M, concentration(Creatinine) 0.01 to 0.2 M
  - reverse direction; rate law Michaelis-Menten; pH 7, 37 °C; Km(Creatine) 0.13 M, Vmax 0.02517 mol s^-1 g^-1, concentration(Creatine) 0.1 M
  - forward direction; rate law Competitive inhibition; pH 7, 37 °C; Ki(Guanidinoacetate) 1 M
  - forward direction; rate law Competitive inhibition; pH 7, 37 °C; Ki(alpha-Pyrrolidone) 0.31 M
  - forward direction; rate law Competitive inhibition; pH 7, 37 °C; Ki(Methylguanidine) 0.02 M
Pseudomonas putida: creatininase (EC 3.5.2.10), crnA (P83772). Source: Creatinine amidohydrolase (creatininase) from Pseudomonas putida. Purification and some properties (PMID 500580).
  - forward direction; inhibited by Guanidine; cofactor Zn2+; rate law Competitive inhibition; pH 7, 37 °C; Ki(Guanidine) 0.2 M

Reaction: H2O + Creatinine <-> Creatine (SABIO-RK)
Pathways: Arginine and proline metabolism; Metabolic pathways
KEGG Reaction: R01884
MetaNetX Reaction: MNXR96915
Rhea Reaction: 14536
MetaCyc Reaction: CREATININASE-RXN